cyanide degradation

1 reaction in ModelSEED biochemistry, ordered through shared intermediates.

1. L-cysteine hydrogen-sulfide-lyase (adding HCN) (rxn02516): L-Cysteine + HCN => H+ + H2S + L-3-Cyanoalanine. EC 4.4.1.9

Classes: Cyanide Detoxification; L-asparagine Biosynthesis; Degradation/Utilization/Assimilation-Other; Detoxification; Proteinogenic Amino Acid Biosynthesis; Amino Acid Biosynthesis; Degradation/Utilization/Assimilation

Contained in: cyanide detoxification I